Type: synthetic organic

Targets:
1. microtubule affinity regulating kinase 1 [MARK1] (inhibitor, inhibition; pIC50 8.5; human; PMID 38112022)
2. microtubule affinity regulating kinase 2 [MARK2] (inhibitor, inhibition; pIC50 8.7; human; PMID 38112022)
3. microtubule affinity regulating kinase 3 [MARK3] (inhibitor, inhibition; pIC50 8.6; human; PMID 38112022)
4. microtubule affinity regulating kinase 4 [MARK4] (inhibitor, inhibition; pIC50 8.6; human; PMID 38112022)

Ligand: PCC0105003